BIX 02188
Homo sapiens, Comparative Toxicogenomics Database, MeSH C533206

Interactions in context:
- [BIX 02188 results in decreased activity of MAPK7] which results in increased susceptibility to Cisplatin (PMID 22008504)
- [BIX 02188 results in decreased activity of MAPK7] which results in increased susceptibility to Fluorouracil (PMID 22008504)
- [BIX 02188 results in decreased activity of MAPK7] which results in increased susceptibility to Methyl Methanesulfonate (PMID 22008504)
